# ypeQ

Organism: Bacillus subtilis 168
Source: DBTBS 4.1

Genes
Genes Synonyms Direction Genome position Function COG ID
ypeQ
- 2308792..2308974

 

Operon evidence: Genome analysis; downstream gene is on the opposite strand
Reference: Genbank L77246

Promoters

No Data

Terminator

Terminator sequence Absolute position Position from stop codon Free energy [kcal/mol] Downstream of
AAAAACCGCAGAAGCTGCGGTTTTTATTCTTTGAA
     >>>>>>   <<<<<<
2308768..2308782
10..24
-10.0
ypeQ
